hsa-miR-5196-3p
Homo sapiens, DIANA-TarBase

Experimentally supported targets (11):
IPCEF1, RPS6KA3, PRICKLE4, VIM, ALOX12, PDCD1LG2, DENND6A, DAZAP2, AKIRIN2, TFAM, EBF1
